Disease: Obsessive-compulsive disorder
KEGG disease H01450
Category: Mental and behavioural disorder

Obsessive-compulsive disorder (OCD) is a psychiatric disorder characterized by recurrent, intrusive and disturbing thoughts as well as by repetitive stereotypic behaviors. OCD is a complex disorder and its pathogenesis is most likely influenced by both genetic and environmental factors. Although more than 140 candidate gene studies have been conducted, the findings have been inconclusive due to small sample size and few study replications. Many studies suggest that abnormal serotonergic neurotransmission is one of the most consistent biological findings in OCD. Studies have also reported dopaminergic abnormalities in the basal ganglia and nucleus accumbens, as well as altered glutamate transmission. First line treatments for this disorder are cognitive behavioral therapy (exposure and response prevention) and selective serotonin reuptake inhibitors (SSRIs). In recent years, one of the promising novel treatment strategies developed to improve the efficacy of treatment for patients with OCD is acceptance and commitment therapy (ACT). Recent studies have suggested that age of onset is an important factor in subtyping OCD. Early-onset OCD has been proposed to be associated with greater symptom severity, a higher prevalence of tic-related disorders, a more familial form of the condition, and a greater prevalence of psychiatry disorders in first-degree relatives as compared to late-onset OCD.

[Genes]
- HTR2A (5-hydroxytryptamine receptor 2A)
- SLC6A4 (solute carrier family 6 member 4)

[Pathways]
- Serotonergic synapse (hsa04726)
- Neuroactive ligand signaling (hsa04082)

[Networks]
- Neuroactive ligand signaling (nt06544)

[Drugs]
- Clomipramine hydrochloride
- Fluoxetine hydrochloride
- Paroxetine hydrochloride
- Paroxetine mesylate
- Sertraline hydrochloride
- Fluvoxamine maleate

[Classification]
- Human diseases in ICD-11 classification > 06 Mental, behavioural or neurodevelopmental disorders > Obsessive-compulsive or related disorders > 6B20  Obsessive-compulsive disorder
- Pathway-based classification of diseases > Signal transduction > nt06544  Neuroactive ligand signaling

[Comment]
- For Tourette syndrome, see H00862.

[Cross-references]
- ICD-11: 6B20
- MeSH: D009771
- OMIM: 164230

[References]
- Taylor S. Early versus late onset obsessive-compulsive disorder: evidence for distinct subtypes. Clin Psychol Rev 31:1083-100 (2011) doi:10.1016/j.cpr.2011.06.007
- Leckman JF et al. Symptom dimensions and subtypes of obsessive-compulsive disorder: a developmental perspective. Dialogues Clin Neurosci 11:21-33 (2009)
- Tukel R et al. Brain-derived neurotrophic factor gene Val66Met polymorphism and cognitive function in obsessive-compulsive disorder. Am J Med Genet B Neuropsychiatr Genet 159B:850-8 (2012) doi:10.1002/ajmg.b.32092
- Walitza S et al. 5-HT2A promoter polymorphism -1438G/A in children and adolescents with obsessive-compulsive disorders. Mol Psychiatry 7:1054-7 (2002) PMID:12476319 [HTR2A]
- Hu XZ et al. Serotonin transporter promoter gain-of-function genotypes are linked to obsessive-compulsive disorder. Am J Hum Genet 78:815-26 (2006) PMID:16642437 [SLC6A4]
- Sampaio AS et al. COMT and MAO-A polymorphisms and obsessive-compulsive disorder: a family-based association study. PLoS One 10:e0119592 (2015) doi:10.1371/journal.pone.0119592
- Dickel DE et al. Association testing of the positional and functional candidate gene SLC1A1/EAAC1 in early-onset obsessive-compulsive disorder. Arch Gen Psychiatry 63:778-85 (2006) doi:10.1001/archpsyc.63.7.778
- Millet B et al. Association between the dopamine receptor D4 (DRD4) gene and obsessive-compulsive disorder. Am J Med Genet B Neuropsychiatr Genet 116B:55-9 (2003) doi:10.1002/ajmg.b.10034
